MAGOH: pathway-derived functional interactions
Reactome functional interaction network. Organism: Homo sapiens.

MAGOH acts on [catalysis, same complex, shared input] C9ORF78, CACTIN, DDX41, DHX8, FAM32A, FAM50A, LENG1, NKAP, NXF1, NXF2, NXT1, PRKRIP1, PRPF18, SDE2, SLU7, STEEP1.
MAGOH acts on [catalysis, shared input] CWF19L2, GCFC2, TFIP11.
MAGOH acts on and is acted on by [catalysis, same complex, shared input] DHX15.
MAGOH is acted on by [activation, same complex, shared input] AAAS, NDC1, NUP107, NUP133, NUP153, NUP155, NUP160, NUP188, NUP205, NUP210, NUP214, NUP35, NUP37, NUP42, NUP43, NUP50, NUP54, NUP58, NUP62, NUP85, NUP88, NUP93, NUP98, POM121, POM121C, RAE1, RANBP2, SEC13, SEH1L, TPR.
MAGOH is acted on by [activation] GLE1.
MAGOH is acted on by [catalysis, same complex, shared input] ACIN1, ALYREF, AQR, BCAS2, BUD31, CCDC12, CDC40, CDC5L, CHERP, CLP1, CPSF6, CPSF7, CRNKL1, CTNNBL1, CWC15, CWC22, DDX39B, DDX46, DDX5, EFTUD2, EIF4A3, FUS, GTF2F1, GTF2F2, HNRNPA1, HNRNPA2B1, HNRNPA3, HNRNPC, HNRNPD, HNRNPF, HNRNPH1, HNRNPH2, HNRNPK, HNRNPL, HNRNPM, HNRNPR, HNRNPU, HSPA8, ISY1, MTREX, NCBP1, NCBP2, NUDT21, PCBP1, PCBP2, PCF11, PHF5A, PLRG1, PNN, POLR2A, POLR2B, POLR2C, POLR2D, POLR2E, POLR2F, POLR2G, POLR2H, POLR2I, POLR2J, POLR2K, POLR2L, PPIE, PPIL1, PPIL2, PPIL3, PQBP1, PRCC, PRPF19, PRPF8, PTBP1, PUF60, RBM10, RBM17, RBM22, RBMX, RNPS1, SAP18, SMNDC1, SNRNP200, SNRNP40, SNRPA1, SNRPB, SNRPB2, SNRPD1, SNRPD2, SNRPD3, SNRPE, SNRPF, SNRPG, SNRPN, SNW1, SRRM1, SRRM2, SRRT, SRSF1, SRSF10, SRSF11, SRSF12, SRSF2, SRSF3, SRSF4, SRSF5, SRSF6, SRSF7, SRSF8, SRSF9, TRA2B, U2SURP, WBP11, XAB2, YBX1, ZNF830.
MAGOH is acted on by [catalysis, shared input] BUD13, CWC27, DDX42, DHX16, GPKOW, MFAP1, RBMX2, RNF113A, SF3A1, SF3A2, SF3A3, SF3B1, SF3B2, SF3B3, SF3B4, SF3B5, SF3B6, SNIP1.
MAGOH is functionally linked, without direction, to [same complex, shared input] CASC3, CHTOP, CWC25, DDX39A, DHX35, DHX38, EIF4G1, ETF1, FAU, GPATCH1, GSPT1, GSPT2, NSRP1, PABPC1, POLDIP3, PPIG, PPIL4, PPP2CA, PPP2R1A, PPP2R2A, PPWD1, RPL10, RPL10A, RPL11, RPL12, RPL13, RPL13A, RPL14, RPL15, RPL17, RPL18, RPL18A, RPL19, RPL21, RPL22, RPL23, RPL23A, RPL24, RPL26, RPL27, RPL27A, RPL28, RPL29, RPL3, RPL30, RPL31, RPL32, RPL34, RPL35, RPL35A, RPL36, RPL36A, RPL37, RPL37A, RPL38, RPL39, RPL4, RPL41, RPL5, RPL6, RPL7, RPL7A, RPL8, RPL9, RPLP0, RPLP1, RPLP2, RPS10, RPS11, RPS12, RPS13, RPS14, RPS15, RPS15A, RPS16, RPS17, RPS18, RPS19, RPS2, RPS20, RPS21, RPS23, RPS24, RPS25, RPS26, RPS27, RPS27A, RPS28, RPS29, RPS3, RPS3A, RPS4X, RPS4Y1, RPS5, RPS6, RPS7, RPS8, RPS9, RPSA, SARNP, SMG1, SMG5, SMG6, SMG7, SMG8, SMG9, SYF2, THOC1, THOC2, THOC3, THOC5, THOC6, THOC7, UBA52, UPF1, UPF3B, WDR70, YJU2, ZC3H11A.
MAGOH is functionally linked, without direction, to [same complex] CPSF1, CPSF2, CPSF3, CPSF4, CSTF1, CSTF2, CSTF2T, CSTF3, FIP1L1, PABPN1, PAPOLA, RBM8A, SYMPK, U2AF1, U2AF1L4, U2AF2, UPF2, UPF3A, WDR33.
MAGOH is functionally linked, without direction, to [shared input] DCP1A, PNRC2.